Reaction: an acceptor xyloglucan with xyloglucanyl segment (MNXM15447) + a donor Xyloglucan with cleaved xyloglucanyl segment (MNXM17395) = an acceptor xyloglucan (MNXM15452) + a donor xyloglucan (MNXM17396)
Not balanced or not checked.
Compounds:
- an acceptor xyloglucan with xyloglucanyl segment (MNXM15447; metacycM:Accep-Xyloglucan-With-Xyloglucanyl-Segs)
- a donor Xyloglucan with cleaved xyloglucanyl segment (MNXM17395; metacycM:Donor-Xyloglucan-Cleaved-Xyloglucanyls)
- an acceptor xyloglucan (MNXM15452; metacycM:Acceptor-Xyloglucans)
- a donor xyloglucan (MNXM17396; metacycM:Donor-Xyloglucans)

The same reaction in each source database:
- MetaCyc: a donor xyloglucan + an acceptor xyloglucan = a donor Xyloglucan with cleaved xyloglucanyl segment + an acceptor xyloglucan with xyloglucanyl segment
- ModelSEED: Acceptor-Xyloglucans + Donor-Xyloglucans = Accep-Xyloglucan-With-Xyloglucanyl-Segs + Donor-Xyloglucan-Cleaved-Xyloglucanyls

Names: xyloglucan:xyloglucosyl transferase; 2.4.1.207-RXN.c; endo-xyloglucan transferase; xyloglucan endotransglycosylase; xyloglucan:xyloglucan xyloglucanotransferase
EC numbers: 2.4.1.207 (xyloglucan:xyloglucosyl transferase)
Source identifiers: MetaCyc 2.4.1.207-RXN, ModelSEED rxn17560
MetaNetX MNXR115122
